Complex: GID/CTLH ubiquitin E3 ligase complex
Species: Homo sapiens
Database: CORUM
Description: The GID/CTLH ubiquitin E3 ligase complex promotes cell proliferation and targets the transcription factor HBP1 for degradation. With a molecular weight of at least 550 kDa, the mammalian GID complex potentially constitutes an exceptionally large E3 ubiquitin ligase. The protein complex contains RMND5A or RMND5B as subunit.
Synonyms: GID/CTLH complex (RMND5B)
Functions: ubiquitin ligase complex; proteasomal ubiquitin-independent protein catabolic process; protein ubiquitination; ubiquitin protein ligase activity
Cell line: HEK-293 cells
Purification: anti tag coimmunoprecipitation
Reference: PMID 29911972

Subunits (10):
- MAEA (macrophage erythroblast attacher, E3 ubiquitin ligase): E3 ubiquitin-protein transferase MAEA
- MKLN1 (muskelin 1): Muskelin
- GID4 (GID complex subunit 4 homolog): Glucose-induced degradation protein 4 homolog
- RANBP10 (RAN binding protein 10): Ran-binding protein 10
- YPEL5 (yippee like 5): Protein yippee-like 5
- WDR26 (WD repeat domain 26): WD repeat-containing protein 26
- ARMC8 (armadillo repeat containing 8): Armadillo repeat-containing protein 8
- GID8 (GID complex subunit 8 homolog): Glucose-induced degradation protein 8 homolog
- RANBP9 (RAN binding protein 9): Ran-binding protein 9
- RMND5B (required for meiotic nuclear division 5 homolog B): E3 ubiquitin-protein transferase RMND5B
